MNXR203404: reaction in the MetaNetX namespace

Reaction: AH2 (MNXM1105763) + 3-(all-trans-octaprenyl)benzene-1,2-diol (MNXM1368541) + CO2 (MNXM13) + 3-phenylpyruvate (MNXM730221) = 2-all-trans-octaprenylphenol (MNXM1368726) + A (MNXM35) + prephenate (MNXM737312)
Not balanced or not checked.
Compounds:
- AH2 (MNXM1105763; chebi:17499), H4*, charge 0, SMILES [H][*]([H])([H])[H]
- 3-(all-trans-octaprenyl)benzene-1,2-diol (MNXM1368541; chebi:1233), C46H70O2, charge 0, SMILES CC(C)=CCC/C(C)=C/CC/C(C)=C/CC/C(C)=C/CC/C(C)=C/CC/C(C)=C/CC/C(C)=C/CC/C(C)=C/CC1=C(O)C(O)=CC=C1
- CO2 (MNXM13; chebi:16526), CO2, charge 0, SMILES O=C=O
- 3-phenylpyruvate (MNXM730221; chebi:18005), C9H7O3, charge -1, SMILES O=C([O-])C(=O)CC1=CC=CC=C1
- 2-all-trans-octaprenylphenol (MNXM1368726; chebi:40407), C46H70O, charge 0, SMILES CC(C)=CCC/C(C)=C/CC/C(C)=C/CC/C(C)=C/CC/C(C)=C/CC/C(C)=C/CC/C(C)=C/CC/C(C)=C/CC1=C(O)C=CC=C1
- A (MNXM35; chebi:13193), H4*, charge 0, SMILES [H][*]([H])([H])[H]
- prephenate (MNXM737312; chebi:29934), C10H8O6, charge -2, SMILES O=C([O-])C(=O)C[C@]1(C(=O)[O-])C=C[C@@H](O)C=C1

The same reaction in each source database:
- Rhea 81675: 2-all-trans-octaprenylphenol + prephenate + A + H(+) = 3-(all-trans-octaprenyl)benzene-1,2-diol + 3-phenylpyruvate + AH2 + CO2
